Organism: Lactobacillus brevis ATCC 367
Source: RegPrecise 3
Regulator type: RNA regulatory element
Size: 3 genes in 1 operons
Method: comparative genomics reconstruction; positions are relative to the first gene's start codon

Regulated operons:
- infC-rpmI-rplT. Element: AGAAATTAAGCAGAG... at -235 (score 50.8). Genes: infC (LVIS_1035): Translation initiation factor 3; rpmI (LVIS_1034): LSU ribosomal protein L35p; rplT (LVIS_1033): LSU ribosomal protein L20p.

Regulon: L20_leader regulon
Biological process: Ribosome biogenesis
Regulator family: RF00558
Regulog: L20_leader - Lactobacillaceae
